MNXR182083: quinone reductase

Reaction: NADH + delta-tocopherol = 2-methyl-6-phytyl-1,4-benzene-1,4-diol + NAD(+)
Not balanced or not checked.
Compounds:
- NADH (MNXM10; chebi:57945), C21H27N7O14P2, charge -2, SMILES NC(=O)C1=CN([C@@H]2O[C@H](COP(=O)([O-])OP(=O)([O-])OC[C@H]3O[C@@H](N4C=NC5=C4N=CN=C5N)[C@H](O)[C@@H]3O)[C@@H](O)[C@H]2O)C=CC1
- delta-tocopherol (MNXM5121; chebi:47772), C27H46O2, charge 0, SMILES CC1=C2O[C@](C)(CCC[C@H](C)CCC[C@H](C)CCCC(C)C)CCC2=CC(O)=C1
- 2-methyl-6-phytyl-1,4-benzene-1,4-diol (MNXM1369058; chebi:75920), C27H46O2, charge 0, SMILES CC1=C(O)C(C/C=C(\C)CCC[C@H](C)CCC[C@H](C)CCCC(C)C)=CC(O)=C1
- NAD(+) (MNXM8; chebi:57540), C21H26N7O14P2, charge -1, SMILES NC(=O)C1=CC=C[N+]([C@@H]2O[C@H](COP(=O)([O-])OP(=O)([O-])OC[C@H]3O[C@@H](N4C=NC5=C4N=CN=C5N)[C@H](O)[C@@H]3O)[C@@H](O)[C@H]2O)=C1
EC numbers: 1.6.5.2 (NAD(P)H dehydrogenase (quinone))

The same reaction in each source database:
- ModelSEED rxn36845 (quinone reductase; DT-diaphorase; NAD(P)H dehydrogenase; NAD(P)H dehydrogenase (quinone); NAD(P)H menadione reductase; NAD(P)H-quinone dehydrogenase; NAD(P)H-quinone oxidoreductase; NAD(P)H2 dehydrogenase (quinone); NAD(P)H: (quinone-acceptor)oxidoreductase; NAD(P)H: menadione oxidoreductase; NAD(P)H:(quinone-acceptor) oxidoreductase; NAD(P)H:quinone oxidoreductase; NADH-menadione reductase; NQO1; NQOR-RXN.c.metaexp.DELTA-TOCOPHEROL_MPBQ_NAD_NADH; QR1; dehydrogenase, reduced nicotinamide adenine dinucleotide (phosphate, quinone); diaphorase; flavoprotein NAD(P)H-quinone reductase; menadione oxidoreductase; menadione reductase; naphthoquinone reductase; p-benzoquinone reductase; phylloquinone reductase; reduced NAD(P)H dehydrogenase; reduced nicotinamide-adenine dinucleotide (phosphate) dehydrogenase; viologen accepting pyridine nucleotide oxidoreductase; vitamin K reductase; vitamin-K reductase): NADH + delta-Tocopherol = NAD + H+ + 2-Methyl-6-phytylquinol
- ModelSEED rxn36927 (quinone reductase; DT-diaphorase; NAD(P)H dehydrogenase; NAD(P)H dehydrogenase (quinone); NAD(P)H menadione reductase; NAD(P)H-quinone dehydrogenase; NAD(P)H-quinone oxidoreductase; NAD(P)H2 dehydrogenase (quinone); NAD(P)H: (quinone-acceptor)oxidoreductase; NAD(P)H: menadione oxidoreductase; NAD(P)H:(quinone-acceptor) oxidoreductase; NAD(P)H:quinone oxidoreductase; NADH-menadione reductase; NQO1; NQOR-RXN.d.metaexp.DELTA-TOCOPHEROL_MPBQ_NAD_NADH; QR1; dehydrogenase, reduced nicotinamide adenine dinucleotide (phosphate, quinone); diaphorase; flavoprotein NAD(P)H-quinone reductase; menadione oxidoreductase; menadione reductase; naphthoquinone reductase; p-benzoquinone reductase; phylloquinone reductase; reduced NAD(P)H dehydrogenase; reduced nicotinamide-adenine dinucleotide (phosphate) dehydrogenase; viologen accepting pyridine nucleotide oxidoreductase; vitamin K reductase; vitamin-K reductase): NADH + delta-Tocopherol = NAD + H+ + 2-Methyl-6-phytylquinol
